justicidin B biosynthesis

Organisms with evidence: Linum perenne
Source: PlantCyc 17.0

Identifier: PWY-6824
Pathway class: Lignan Biosynthesis
Linked pathways: coniferyl alcohol -> monolignol biosynthesis
Expected taxonomic range: Viridiplantae
References: PMID 17257599, 16872135, 8910615

Summary:
Calli and hairy roots of Linum perenne accumulate the arylnaphthalene lignan justicidin B as a major constituent [PMID 16872135]. There is growing interest in lignans like justicidin B and synthetic derivatives due to their application in cancer chemotherapy and other pharmacological effects [PMID 11809070]. justicidin B shows strong cytotoxicity on the chronic myeloid leukemia cells [PMID 16872135]. But more actively justicidin B, given its property of being a potent bone resorption inhibitor was used as a lead compound for the design of new antirheumatic drugs [PMID 16872135]. Two distinct enzyme classes of (+)-pinoresinol/(+)-lariciresinol reductase (PLR) have been identified which catalyze the second step in the arylnapthalene lignan biosynthesis. Those enzymes are bifunctional and catalyze the enantioselective reduction of (+)-pinoresinol and (-)-lariciresinol towards (+)-secoisolariciresinol as discovered in Forsythia [PMID 8910615]. This pathway shows another unique bifunctional PLR enzyme which displays opposing enantiospecificty, it prefers (+)-pinoresinol in the first step and prefers the (-)-lariciresinol in the second step. The enzymes catalyzing the last two steps of justicidin B biosynthesis are currently under investigation and the enzymes are yet to be isolated [PMID 17257599].

Reactions in order:
1. 2 coniferyl alcohol + hydrogen peroxide => 2 coniferyl alcohol radical + 2 H2O (EC 1.11.1.7; RXN-17352)
   no enzyme is linked to this step in the database
2. 4 coniferyl alcohol + dioxygen => 4 coniferyl alcohol radical + 2 H2O (EC 1.10.3.2; RXN-17351)
   no enzyme is linked to this step in the database
3. 2 coniferyl alcohol radical => (+)-pinoresinol (EC 1.10.3.-; RXN-8677)
   enzyme: dirigent protein [Forsythia x intermedia], gene not recorded; activated by ammonium persulfate; evidence: PMID 8994027, 10074466, 12135368, 14992596, 11423139. Note: The unique protein that mediates the regio- and stereospecificity of bimolecular phenoxy radical coupling to generate oligomeric lignans and polymeric lignins has been identified and characterized in Forsythia x intermedia. The protein itself does not express any catalytic activity and serves only to bind and orientate the coniferyl alcohol-derived free radicals. Therefore the protein has been coined 'dirigent protein' (DP). The generation of the immediate substrate radicals for DP is realized by unspecific oxidases and/or laccases and particular oxidants such as ammonium peroxydisulfate, and FMN radical generating systems. The cDNA encoding for this protein (PSD_FI1) was isolated from forsythia, recombinant expressed in a eukaryotic Spodoptera frugiperda/baculovirus system and its molecular function to bind and coordinate coniferyl alcohol radicals to form (+)-pinoresinol confirmed. The functional protein is a homodimer of 49.5 kDa with a predominantly β-sheet structure. The monomer elutes with a molecular weight of 18.3 kDa but is posttranslational glycosylated resulting in a native molecular weight of 26 kDa. The protein is rather specific for E-coniferyl alcohol and does not accept p-coumaryl alcohol or sinapyl alcohol and derivative radicals thereof. The protein is predominantly expressed in lignifying tissues which are established as sites for initiation of macromolecular lignin biosynthesis. The dirigent protein is not limited to the formation of lignans but has been found to be involved in other biosyntheses of various phenolics employing corresponding radicals. Therefore, DP's are considered as a protein family with unique features not found in other protein classes. Because of the rather complex reaction mechanism the Km values determined for the formation of the (+)-pinoresinol enantiomer are probably more apparent as the actual rate-limiting processes had not yet been determined. The kinetic parameters obtained in studies with E-coniferyl alcohol radicals and DP point to the mechanism of directed radical-radical coupling with two coniferyl alcohol radical substrates bound per protein dimer, hence favoring the 8,8'-linkage of the two si-si faces of each substrate molecule.
   follows step 1
4. H+ + (+)-pinoresinol + NADPH => (+)-lariciresinol + NADP+ (EC 1.23.1.1; RXN-8678)
   enzyme: (+)-pinoresinol/(-)-lariciresinol reductase [Linum perenne], encoded by PLR; evidence: PMID 17257599. Note: A cDNA clone was isolated from Linum perenne cell cultures. The cDNA was recombinantly expressed in E.coli and characterized for biochemical properties. The gene encodes a protein sequence identical to pinoresinol–lariciresinol reductase (PLR) from species that accumulate the arylnapthalene justicidin B. This PLR was unique in that it preferred (+)-pinoresinol in the first step and in the second step it preferred (-)-lariciresinol thus possessing opposing enantiopsecificity.
   enzyme: (+)-pinoresinol/(+)-lariciresinol reductase [Forsythia x intermedia], encoded by G-9897; evidence: PMID 2222424, 8262939, 8910615, 13129921, 10066819. Note: The bifunctional enzyme catalyzing the enantioselective reduction of (+)-pinoresinol/(+)-lariciresinol to form (-)-secoisolaricinol, i.e. (+)-pinoresinol/(+)-lariciresinol reductase (PLR) has been identified and characterized in detail in Forsythia x intermedia. Experimental evidence suggests the existence of two closely related isomers with (almost) identical physico-chemical properties, kinetic parameters and reaction mechanism. The PLR functions in a markedly stereospecific manner, abstracting the pro-R-hydrogen of NADPH which is than replaced by the incoming hydride at C-7/C-7' in the lignan product. The substrate-binding pocket is very specific as deduced from the crystal structure of the protein and small amino acid substitutions of this pocket allow employing antipodal enantiomers. The gene encoding the PLR has been isolated and its molecular function verified by heterologous expression in E. coli. The PLR proteins have been compared with closely related enzyme classes such as phenylcoumaran benzylic ether reductase and isoflavone reductase catalyzing similar reaction types. The evolutionary relationship between those three classes has been discussed suggesting that the less specific (regiospecific) phenylcoumaran benzylic ether reductase represents the progenitors of the other two classes expressing the higher (enantiospecific) discrimination towards their substrates.
5. (+)-lariciresinol + NADPH + H+ => (-)-secoisolariciresinol + NADP+ (EC 1.23.1.2; RXN-8679)
   enzyme: (+)-pinoresinol/(+)-lariciresinol reductase [Forsythia x intermedia], encoded by G-9897; evidence: PMID 2222424, 8262939, 8910615, 13129921, 10066819. Note: The bifunctional enzyme catalyzing the enantioselective reduction of (+)-pinoresinol/(+)-lariciresinol to form (-)-secoisolaricinol, i.e. (+)-pinoresinol/(+)-lariciresinol reductase (PLR) has been identified and characterized in detail in Forsythia x intermedia. Experimental evidence suggests the existence of two closely related isomers with (almost) identical physico-chemical properties, kinetic parameters and reaction mechanism. The PLR functions in a markedly stereospecific manner, abstracting the pro-R-hydrogen of NADPH which is than replaced by the incoming hydride at C-7/C-7' in the lignan product. The substrate-binding pocket is very specific as deduced from the crystal structure of the protein and small amino acid substitutions of this pocket allow employing antipodal enantiomers. The gene encoding the PLR has been isolated and its molecular function verified by heterologous expression in E. coli. The PLR proteins have been compared with closely related enzyme classes such as phenylcoumaran benzylic ether reductase and isoflavone reductase catalyzing similar reaction types. The evolutionary relationship between those three classes has been discussed suggesting that the less specific (regiospecific) phenylcoumaran benzylic ether reductase represents the progenitors of the other two classes expressing the higher (enantiospecific) discrimination towards their substrates.
6. (-)-secoisolariciresinol + NAD+ => H+ + (3R,4R)-3,4-bis(4-hydroxy-3-methoxybenzyl)tetrahydro-2-furanol + NADH (EC 1.1.1; RXN-8680)
   enzyme: (-)-secoisolariciresinol dehydrogenase [Forsythia x intermedia], encoded by G-9899; evidence: PMID 2037574, 11278426, 15653677, 16493463. Note: The enzymatic activity catalyzing the enantiospecific turnover of (-)-secoisolariciresinol to (-)-matairesinol has been identified in Forsythia x intermedia and the enzyme, i.e. (-)-secoisolariciresinol dehydrogenase (SDH) characterized in detail. The corresponding gene (SDH_Fi321) was cloned and recombinant expressed in E. coli. The molecular function of the purified native and recombinant protein was confirmed through enzyme assays, both demonstrating that the enantiospecific conversion of (-)-secoisolariciresinol to (-)-matairesinol proceeds via the intermediary (-)-lactol. It appears that the protein is a homotetramer of about 32 kDa. The reaction mechanism was investigated in detail by means of the crystallized protein. It was demonstrated that each monomer possesses a highly conserved catalytic triad that contains a strictly conserved tyrosine residue. The importance of those residues have been verified by site-directed mutagenesis, showing that Tyr167 and Lys171 are essential for the catalytic activity while replacement of Ser153 resulted in the (diminished) formation of the (-)-lactol intermediate but not the final product (-)-matairesinol.
   enzyme: (-)-secoisolariciresinol dehydrogenase [Podophyllum peltatum], encoded by G-9900; evidence: PMID 11278426, 15653677, 16493463. Note: The gene (SDH_Pp7) encoding the enzyme that catalyzes the enantiospecific turnover of (-)-secoisolariciresinol to (-)-matairesinol, i.e. (-)-secoisolariciresinol dehydrogenase (SDH) has been isolated from Podophyllum peltatumM.i<. The protein was recombinant expressed in E. coli determining some kinetic parameters. The molecular function of the purified recombinant protein was confirmed through enzyme assays, demonstrating that the enantiospecific conversion of (-)-secoisolariciresinol to (-)-matairesinol proceeds via the intermediary (-)-lactol. It appears that the protein is a homotetramer of about 32 kDa. The reaction mechanism was investigated in detail by means of the crystallized protein. It was demonstrated that each monomer possesses a highly conserved catalytic triad that contains a strictly conserved tyrosine residue. The importance of those residues have been verified by site-directed mutagenesis, showing that Tyr167 and Lys171 are essential for the catalytic activity while replacement of Ser153 resulted in the (diminished) formation of the (-)-lactol intermediate but not the final product (-)-matairesinol.
7. (3R,4R)-3,4-bis(4-hydroxy-3-methoxybenzyl)tetrahydro-2-furanol + NAD+ => H+ + (-)-matairesinol + NADH (EC 1.1.1.-; RXN-8681)
   enzyme: (-)-secoisolariciresinol dehydrogenase [Forsythia x intermedia], encoded by G-9899; evidence: PMID 2037574, 11278426, 15653677, 16493463. Note: The enzymatic activity catalyzing the enantiospecific turnover of (-)-secoisolariciresinol to (-)-matairesinol has been identified in Forsythia x intermedia and the enzyme, i.e. (-)-secoisolariciresinol dehydrogenase (SDH) characterized in detail. The corresponding gene (SDH_Fi321) was cloned and recombinant expressed in E. coli. The molecular function of the purified native and recombinant protein was confirmed through enzyme assays, both demonstrating that the enantiospecific conversion of (-)-secoisolariciresinol to (-)-matairesinol proceeds via the intermediary (-)-lactol. It appears that the protein is a homotetramer of about 32 kDa. The reaction mechanism was investigated in detail by means of the crystallized protein. It was demonstrated that each monomer possesses a highly conserved catalytic triad that contains a strictly conserved tyrosine residue. The importance of those residues have been verified by site-directed mutagenesis, showing that Tyr167 and Lys171 are essential for the catalytic activity while replacement of Ser153 resulted in the (diminished) formation of the (-)-lactol intermediate but not the final product (-)-matairesinol.
   enzyme: (-)-secoisolariciresinol dehydrogenase [Podophyllum peltatum], encoded by G-9900; evidence: PMID 11278426, 15653677, 16493463. Note: The gene (SDH_Pp7) encoding the enzyme that catalyzes the enantiospecific turnover of (-)-secoisolariciresinol to (-)-matairesinol, i.e. (-)-secoisolariciresinol dehydrogenase (SDH) has been isolated from Podophyllum peltatumM.i<. The protein was recombinant expressed in E. coli determining some kinetic parameters. The molecular function of the purified recombinant protein was confirmed through enzyme assays, demonstrating that the enantiospecific conversion of (-)-secoisolariciresinol to (-)-matairesinol proceeds via the intermediary (-)-lactol. It appears that the protein is a homotetramer of about 32 kDa. The reaction mechanism was investigated in detail by means of the crystallized protein. It was demonstrated that each monomer possesses a highly conserved catalytic triad that contains a strictly conserved tyrosine residue. The importance of those residues have been verified by site-directed mutagenesis, showing that Tyr167 and Lys171 are essential for the catalytic activity while replacement of Ser153 resulted in the (diminished) formation of the (-)-lactol intermediate but not the final product (-)-matairesinol.
8. (-)-matairesinol => 7(8),7'(8')-tetrahydrojusticidin B (RXN-19421)
   no enzyme is linked to this step in the database
9. 7(8),7'(8')-tetrahydrojusticidin B + NAD+ => collinusin + NADH + H+ (EC 1.3.1; RXN-12452)
   no enzyme is linked to this step in the database
10. collinusin + NAD+ => justicidin B + NADH + H+ (EC 1.3.1; RXN-12453)
   no enzyme is linked to this step in the database

Genes (4): PLR, G-9897, G-9899, G-9900
